# Mitophagy

Organism: Homo sapiens
Source: MitoCarta3.0 (Rath et al. 2021, PMID:33174596)

Members (14):
- NIPSNAP2 (nipsnap homolog 2): (matrix)
- FKBP8 (FKBP prolyl isomerase 8): (outer membrane)
- TOMM7 (translocase of outer mitochondrial membrane 7): (outer membrane)
- PARK7 (Parkinsonism associated deglycase): (outer membrane)
- BCL2L13 (BCL2 like 13): (outer membrane)
- PRKN (parkin RBR E3 ubiquitin protein ligase): (outer membrane)
- MARCHF5 (membrane associated ring-CH-type finger 5): (outer membrane)
- PINK1 (PTEN induced kinase 1): (outer membrane)
- USP30 (ubiquitin specific peptidase 30): (outer membrane)
- PARL (presenilin associated rhomboid like): (inner membrane)
- FUNDC1 (FUN14 domain containing 1): (outer membrane)
- PGAM5 (PGAM family member 5, mitochondrial serine/threonine protein phosphatase): (outer membrane)
- NIPSNAP1 (nipsnap homolog 1): (matrix)
- VPS13D (vacuolar protein sorting 13 homolog D): (outer membrane)

Parent terms: is a Mitochondrial dynamics and surveillance
